MNXR179721: galactoside 2-alpha-L-fucosyltransferase / xyloglucan alpha-(1,2)-fucosyltransferase (FUT1) (FT1)

Reaction: GDP + globo H = GDP-L-fucose + Galactosylgloboside
Not balanced or not checked.
EC numbers: 2.4.1.69 (type 1 galactoside alpha-(1,2)-fucosyltransferase)

The same reaction in each source database:
- ModelSEED rxn31285 (galactoside 2-alpha-L-fucosyltransferase / xyloglucan alpha-(1,2)-fucosyltransferase (FUT1) (FT1); R_R05968_c): GDP-L-fucose + Galactosylgloboside = GDP + Globo-H
